Organism: Homo sapiens
Assembly: Heterotetramer

Components:
RBX1 (E3 ubiquitin-protein ligase RBX1, UniProt P62877), 1 copy
SKP1 (S-phase kinase-associated protein 1, UniProt P63208), 1 copy
CUL1 (Cullin-1, UniProt Q13616), 1 copy
FBXL14 (F-box/LRR-repeat protein 14, UniProt Q8N1E6), 1 copy

EC: 2.3.2.27
PDB structures: 1LDJ
Evidence: biological system reconstruction evidence based on paralogy evidence used in manual assertion (ECO:0005546)
References: PMID 33234069, PMID 11961546, PMID 15520277, PMID 34445249, PMID 36372232

Complex: SCF E3 ubiquitin ligase complex, FBXL14 variant
Complex Portal accession: CPX-2319
Also called: CRL1-FBXL14 complex; SCF-FBXL14 complex

E3 ubiquitin ligase which catalyzes the transfer of ubiquitin from an E2 enzyme to a substrate bound to a substrate receptor by promoting the formation of an isopeptide bond between the Ub carboxy-terminus and specific lysine side chains on the substrate. SCF-FBXL14 target proteins include the DNA-directed RNA polymerase I subunit POLR1A (O95602)

Properties: The cullin protein (CUL1) acts as an assembly factor that provides a scaffold for assembly of a RING box-domain protein (RBX1), the adaptor protein (SKP1) and a substrate receptor. CUL1 consists of an N-terminal helical region that adopts a long stalk-like structure and binds the SKP1-F box protein, and a C-terminal globular domain that binds RBX1. CUL1 binds the SKP1-F box protein complex through the N-terminal portion of its first cullin repeat interacting with both SKP1 and the F-box motif.

Gene Ontology: regulation of DNA-templated transcription (GO:0006355); SCF ubiquitin ligase complex (GO:0019005); SCF-dependent proteasomal ubiquitin-dependent protein catabolic process (GO:0031146); ubiquitin binding (GO:0043130); ubiquitin protein ligase activity (GO:0061630)